PHC2: innate immunity interactions
Curated in InnateDB. Organism: Homo sapiens.

BMI1 physically associates with PHC2 (physical association). coimmunoprecipitation, epithelial cell, prostate gland, PMID 24457600
EED physically associates with PHC2 (physical association). anti bait coimmunoprecipitation, epithelial cell, prostate gland, PMID 24457600
PHC2 physically associates with PLK1 (physical association). coimmunoprecipitation, epithelial cell, embryonic kidney cell line, PMID 21988832
RNF2 (RING1B) physically associates with PHC2 (physical association). anti bait coimmunoprecipitation, epithelial cell, prostate gland, PMID 24457600